2-Oxo-glutaric acid + L-Phenylalanine = L-Glutamic acid + Phenyl-pyruvic acid ( Phenylalanine degradation )

Organism: Homo sapiens
Source: INOH (Pathway Commons 12) MI0030490

Steps:

Step 1: Transference
Equation: L-Phenylalanine + 2-Oxo-glutaric acid <=> L-Glutamic acid + Phenyl-pyruvic acid
Compartment: cell
Catalyst: TAT

Members (1): TAT